Left side:
- cytidine(72) in tRNA: GENERIC:15996; reactive part CMP residue (CHEBI:82748, position 72)
- S-adenosyl-L-methionine [S-adenosyl-L-methionine zwitterion]: CHEBI:59789; formula C15H23N6O5S, charge 1; SMILES C[S+](CC[C@H]([NH3+])C(=O)[O-])C[C@H]1O[C@@H](n2cnc3c(N)ncnc32)[C@H](O)[C@@H]1O
Right side:
- 5-methylcytidine(72) in tRNA: GENERIC:15997; reactive part 5-methylcytidine 5'-phosphate residue (CHEBI:74483, position 72)
- S-adenosyl-L-homocysteine [S-adenosyl-L-homocysteine zwitterion]: CHEBI:57856; formula C14H20N6O5S, charge 0; SMILES Nc1ncnc2c1ncn2[C@@H]1O[C@H](CSCC[C@H]([NH3+])C(=O)[O-])[C@@H](O)[C@H]1O
- H(+) [hydron]: CHEBI:15378; formula H, charge 1; SMILES [H+]
Reaction SMILES (left to right): *O[C@H]1[C@@H](O)[C@H](N2C=CC(N)=NC2=O)O[C@@H]1COP(*)(=O)[O-].C[S+](CC[C@H]([NH3+])C(=O)[O-])C[C@H]1O[C@@H](N2C=NC3=C2N=CN=C3N)[C@H](O)[C@@H]1O>>*O[C@H]1[C@@H](O)[C@H](N2C=C(C)C(N)=NC2=O)O[C@@H]1COP(*)(=O)[O-].NC1=NC=NC2=C1N=CN2[C@@H]1O[C@H](CSCC[C@H]([NH3+])C(=O)[O-])[C@@H](O)[C@H]1O.[H+]
Status: approved, chemically balanced.

Enzymes curated in Swiss-Prot (1 proteins, 1 organisms):
- Pyrococcus horikoshii (strain ATCC 700860 / DSM 12428 / JCM 9974 / NBRC 100139 / OT-3): PH1991, tRNA (cytosine(72)-C(5))-methyltransferase (O57712; physiological direction left-to-right; experimental; PMID:30541086)

Literature: PMID:30541086

These participants make up RHEA:61988: cytidine(72) in tRNA + S-adenosyl-L-methionine = 5-methylcytidine(72) in tRNA + S-adenosyl-L-homocysteine + H(+)
Gene Ontology function: GO:0016428 tRNA (cytidine-N5)-methyltransferase activity
Specific form of: a cytidine in tRNA + S-adenosyl-L-methionine = a 5-methylcytidine in tRNA + S-adenosyl-L-homocysteine + H(+) (RHEA:61468)
General form of 2 reaction(s):
- cytidine(72) in tRNA(Thr) + S-adenosyl-L-methionine = 5-methylcytidine(72) in tRNA(Thr) + S-adenosyl-L-homocysteine + H(+) (RHEA:21124)
- cytidine(72) in tRNA(Cys) + S-adenosyl-L-methionine = 5-methylcytidine(72) in tRNA(Cys) + S-adenosyl-L-homocysteine + H(+) (RHEA:61584)
